LINC01081 (Homo sapiens): relations recorded in Comparative Toxicogenomics Database

LINC01081 is affected by benzo[a]pyrene [PMID 30157460].